# potassium inwardly-rectifying channel subfamily J member 9
KEGG ortholog K05002
Symbol: KCNJ9, KIR3.3

[Pathways]
  Circadian entrainment (map04713)
  Retrograde endocannabinoid signaling (map04723)
  Serotonergic synapse (map04726)
  Dopaminergic synapse (map04728)
  map04900 (map04900)
  Estrogen signaling pathway (map04915)
  Oxytocin signaling pathway (map04921)
  GnRH secretion (map04929)
  Morphine addiction (map05032)

[Functional classification]
  KEGG Orthology (KO) > Brite Hierarchies > Protein families: signaling and cellular processes > Ion channels
  Ion channels > Voltage-gated cation channels > Potassium channel, inwardly-rectifying (Kir)

[Genes in model organisms]
  Homo sapiens (human): KCNJ9
  Mus musculus (house mouse): Kcnj9
  Rattus norvegicus (rat): Kcnj9
  Danio rerio (zebrafish): kcnj9

[Cross-references]
  GO: 0015467
  TC: 1.A.2.1

[References]
  Torrecilla M et al. G-protein-gated potassium channels containing Kir3.2 and Kir3.3 subunits mediate the acute inhibitory effects of opioids on locus ceruleus neurons. J Neurosci 22:4328-34 (2002) doi:10.1523/JNEUROSCI.22-11-04328.2002
  Schoots O et al. Co-expression of human Kir3 subunits can yield channels with different functional properties. Cell Signal 11:871-83 (1999) doi:10.1016/S0898-6568(99)00059-5
